Relations of Homo sapiens ASPA in KEGG, through Pathway Commons
Pathway Commons derived these pairs by rule from the database's reactions. Any PMIDs belong to those reactions, and may not test the pair.

ASPA catalyses a step that precedes the step catalysed by ACSM5; ACSS2 [PMID 10843999, 16669630, 17027983, 17194761]; ACY1; ALDH3A1; ALDH3A2; ASPG; ATIC; CYP51A1; DARS1 [PMID 8449960, 16669630, 17027983, 17194761, 18280251]; MTHFD1; MTHFD1L; PAFAH2; PAICS [PMID 2183217, 2253271, 16669630, 17027983, 17194761, 17224163 and 2 more]; PDHB; PIGL; PON1; SAT2.